# GguR - Burkholderia

Organism: Burkholderia
Source: RegPrecise 3
Regulator type: Transcription factor
Genomes: Burkholderia xenovorans LB400 (12 genes); Burkholderia vietnamiensis G4 (12 genes); Burkholderia cepacia AMMD (17 genes); Burkholderia phymatum STM815 (9 genes); Burkholderia sp. 383 (14 genes); Burkholderia glumae BGR1 (16 genes)
Most common sites: CAGTCGTCGGATGACTT, ATGTCGTATGATGACTA, AAGTCATCCGACGACTG, TAGTCATCATACGACAT, ATGTCATACGACGACAT, ACGTCGTCGTATGACAT

Regulated gene orthologs, most conserved first:
- kdgD (5-dehydro-4-deoxyglucarate dehydratase (EC 4.2.1.41)): 6 of 6 genomes (Bxe_B1802, Bcep1808_3561, Bamb_4676, Bphy_6531, Bcep18194_B0332, bglu_2g00190)
- garD (D-galactarate dehydratase (EC 4.2.1.42)): 6 of 6 genomes (Bxe_B1801, Bcep1808_3560, Bamb_4675, Bphy_6382, Bcep18194_B0333, bglu_2g03740)
- kgsD (Alpha-ketoglutaric semialdehyde dehydrogenase (EC 1.2.1.26)): 6 of 6 genomes (Bxe_B1805, Bcep1808_3562, Bamb_4679, Bphy_6526, Bcep18194_B0328, bglu_2g03710)
- gguR (Predicted D-glucarate or D-galactorate utilization regulator, GntR family): 6 of 6 genomes (Bxe_B1804, Bcep1808_1082, Bamb_1043, Bphy_6525, Bcep18194_A4276, bglu_1g09940)
- gudD (Glucarate dehydratase (EC 4.2.1.40)): 6 of 6 genomes (Bxe_B0539, Bcep1808_1081, Bamb_1041, Bphy_6530, Bcep18194_A4275, bglu_2g00180)
- gudP (D-glucarate permease): 5 of 6 genomes (Bxe_B1803, Bcep1808_3563, Bamb_4680, Bcep18194_B0327, bglu_2g03700)
- uxuP (Predicted glucuronate /galacturonate TRAP-type transporter, periplasmic component): 5 of 6 genomes (Bxe_B1798, Bcep1808_6572, Bamb_6123, Bcep18194_C7436, bglu_2g13770)
- uxuQ (Predicted glucuronate /galacturonate TRAP-type transporter, small permease component): 5 of 6 genomes (Bxe_B1797, Bcep1808_6571, Bamb_6124, Bcep18194_C7435, bglu_2g13760)
- uxuM (Predicted glucuronate /galacturonate TRAP-type transporter, large permease component): 5 of 6 genomes (Bxe_B1796, Bcep1808_6570, Bamb_6125, Bcep18194_C7434, bglu_2g13750)
- uxuF (Predicted uronate lactonase, PF10282 family): 5 of 6 genomes (Bcep1808_2255, Bamb_2221, Bphy_6529, Bcep18194_A5499, bglu_2g05570)
- omp (Outer membrane protein (porin)): 4 of 6 genomes (Bxe_B1795, Bamb_3564, Bcep18194_B1873, bglu_2g04270)
- pgl (Polygalacturonase (EC 3.2.1.15)): 3 of 6 genomes (Bcep1808_3851, Bamb_4904, bglu_2g07210)
- exuT (Hexuronate transporter, MFS family): 3 of 6 genomes (Bamb_3566, Bcep18194_B1871, bglu_2g04250)
- agl (Alpha-glucosidase (EC 3.2.1.20)): 3 of 6 genomes (Bamb_3565, Bcep18194_B1872, bglu_2g04260)
- udh (Uronate dehydrogenase (EC 1.1.1.203)): 2 of 6 genomes (Bxe_B1800, bglu_1g09950)
- mcp (methyl-accepting chemotaxis sensory transducer): 2 of 6 genomes (Bcep1808_4374, Bamb_6127)
- gguT (Predicted hexarate transporter): 2 of 6 genomes (Bamb_2220, Bcep18194_A5498)
- uxuL (Predicted glucuronolactone/galactarolactone lactonase): 1 of 6 genomes (Bxe_B1799)
- uxuF2 (Predicted uronate lactonase, PF10282 family): 1 of 6 genomes (Bamb_6126)
- garP (D-galactarate permease): 1 of 6 genomes (Bphy_6596)
- garL (2-dehydro-3-deoxyglucarate aldolase (EC 4.1.2.20)): 1 of 6 genomes (Bphy_6527)
- garR (2-hydroxy-3-oxopropionate reductase (EC 1.1.1.60)): 1 of 6 genomes (Bphy_6528)

Biological process: Glucarate utilization; Galactarate utilization
Regulator family: GntR/Others
